Compound: Diacetylmonoxime
KEGG compound C07509
Also called: 2,3-Butanedione monoxime

Properties
  Formula: C4H7NO2
  Exact mass: 101.0477
  Mol weight: 101.10

Cross-references
  CAS: 57-71-6
  PubChem: 9712
  ChEBI: 4480
  NIKKAJI: J1.383H
